Relations of Homo sapiens N-acetyl-L-cysteine in Recon X, through Pathway Commons
Pathway Commons derived these pairs by rule from the database's reactions. Any PMIDs belong to those reactions, and may not test the pair.

N-acetyl-L-cysteine is produced from L-cysteine [PMID 7126172, 8898873]; acetyl-CoA(4-) [PMID 7126172, 8898873].
N-acetyl-L-cysteine is used to produce L-cysteine [PMID 7126172, 8898873]; acetyl-CoA(4-) [PMID 7126172, 8898873].
N-acetyl-L-cysteine reacts with coenzyme A(4-) [PMID 7126172, 8898873].